TBL1X: pathway-derived functional interactions
Reactome functional interaction network. Organism: Homo sapiens.

- TBL1X acts on [activation, same complex, shared input] H4C1, NCOR2.
- TBL1X acts on [activation, same complex] GPS2, NR1H2, NR1H3, RXRB.
- TBL1X acts on [activation] CBX1, DAXX, EED, EZH2, PML, RBBP4, RBBP7, SUZ12.
- TBL1X acts on and is inhibited (-) by [activation, inhibition, same complex, shared input] HDAC3, NCOR1.
- TBL1X acts on and is inhibited (-) by [activation, inhibition] AHRR, MTF1, NR1D1, NR1H4, TRIM28.
- TBL1X inhibits (-) [inhibition, same complex, same reaction, shared input] CREBBP, HELZ2, MED1.
- TBL1X inhibits (-) [inhibition, same complex, shared input] CARM1, CHD9, NCOA6, PPARA, SMARCD3, TGS1.
- TBL1X inhibits and is inhibited by (-) [inhibition, same complex, same reaction, shared input] NCOA1, NCOA2.
- TBL1X is acted on by [activation] CDK5, RB1, SIRT1.
- TBL1X is acted on by [expression control] FOXA1, MYC.
- TBL1X is functionally linked, without direction, to [same complex, same reaction, shared input] PPARG, TBL1XR1.
- TBL1X is functionally linked, without direction, to [same complex, shared input] APC, APC2, AXIN1, CTNNB1, H3-3A, H3C1, H3C15, HDAC1, HDAC10, HDAC5, HDAC7, HDAC9, MECP2, PPP2CB, PPP2R5A, PPP2R5B, PPP2R5C, PPP2R5D, PPP2R5E, RBPJ, SIN3A, SIN3B, SNW1, TCF4.
- TBL1X is functionally linked, without direction, to [same complex] TCF7L2.
- TBL1X is functionally linked, without direction, to [same reaction] AHR, BMAL1, CALM3, CCNC, CDK19, CDK8, CLOCK, EP300, ESRRA, FAM120B, MED10, MED11, MED12, MED13, MED13L, MED14, MED15, MED16, MED17, MED18, MED19, MED20, MED21, MED22, MED23, MED24, MED25, MED26, MED27, MED28, MED29, MED30, MED31, MED4, MED6, MED7, MED8, MED9, NCOA3, NFYA, NFYB, NFYC, NPAS2, NRF1, PPARGC1A, PPARGC1B, RORA, SP1, SREBF1, SREBF2, THRAP3.
- TBL1X is functionally linked, without direction, to [shared input] FABP1, FABP4, NOTCH1, TLE1.
- TBL1X is inhibited by (-) [inhibition, same complex, same reaction, shared input] RXRA.
- TBL1X is inhibited by (-) [inhibition] ARNT, ARNT2, CAMK4, PRKACA.